# RMI2
Organism: Homo sapiens
Identifier: Q96E14
Protein name: RecQ-mediated genome instability protein 2

Regulation collected from pathway and interaction resources:
- TTK (Dual specificity protein kinase TTK) acts on RMI2 [PhosphoSite, iPTMnet; PMID 24108125]
- E2F4 (Transcription factor E2F4) regulates transcription of RMI2 [HTRIdb, PAZAR, ReMap, DoRothEA confidence B; PMID 17531812]
- FOXP3 (Forkhead box protein P3) regulates transcription of RMI2 [HTRIdb; PMID 20554955]
- STAT6 (Signal transducer and activator of transcription 6) regulates transcription of RMI2 [PAZAR; PMID 21828071]
- Phosphorylation at Ser112 by TTK [PhosphoSite]
- Binding partners, no direction known: RMI1 [DIP, HINT, IntAct; PMID 20826341, 20826342, 20711169, 22392978, 29997244, 33961781]

Intercellular roles and location: intracellular